MBD3L2 (methyl-CpG binding domain protein 3 like 2)
Homo sapiens, CollecTRI2

Regulator class: candidate transcription cofactor
Content: signed links from curated resources and from text mining of abstracts (ExTRI2); counts in brackets are statements of an increase or a decrease

Activated targets (1):
- TET2 (tet methylcytosine dioxygenase 2): ExTRI2; PMID 26769901
